Transcription factor: URI1 (URI1 prefoldin like chaperone)
Species: Homo sapiens
Database: OmniPath curated transcription factor targets

Targets, with the resources that list them (1):
- AR (androgen receptor): CollecTRI, TRRUST; PMID 21730289
